Reaction: Lipopolysaccharide O:9 46: Lipid A - [Undecaprenyl-diphosphate-galactose-(alpha 1->3)-rhamnose-(alpha 1->4)-mannose-(alpha1->3)-tyvelose] 25 [side 1] = Lipopolysaccharide O:9 46: Lipid A - [Undecaprenyl-diphosphate-galactose-(alpha 1->3)-rhamnose-(alpha 1->4)-mannose-(alpha1->3)-tyvelose] 25 [side 2]
Mass and charge balanced. Transport between compartments.

The same reaction in each source database:
- BiGG: Lipopolysaccharide O:9 46: Lipid A - [Undecaprenyl-diphosphate-galactose-(alpha 1->3)-rhamnose-(alpha 1->4)-mannose-(alpha1->3)-tyvelose] 25 [model boundary] = Lipopolysaccharide O:9 46: Lipid A - [Undecaprenyl-diphosphate-galactose-(alpha 1->3)-rhamnose-(alpha 1->4)-mannose-(alpha1->3)-tyvelose] 25 [extracellular]
- BiGG: Lipopolysaccharide O:9 46: Lipid A - [Undecaprenyl-diphosphate-galactose-(alpha 1->3)-rhamnose-(alpha 1->4)-mannose-(alpha1->3)-tyvelose] 25 [extracellular] = Lipopolysaccharide O:9 46: Lipid A - [Undecaprenyl-diphosphate-galactose-(alpha 1->3)-rhamnose-(alpha 1->4)-mannose-(alpha1->3)-tyvelose] 25 [periplasm]

Names: Lipopolysaccharide with a long O-antigenconsisting of 15 repeat unitsgroup O:9 46 export; Lipopolysaccharide with long O-antigen consisting of 25 repeat units group O:9 46 lpt translocase via ATP binding cassette

Source identifiers: BiGG EX_LPS9_46__L_e, BiGG LPS9_46TL
MetaNetX MNXR156586
